A compound

[Properties]
- Formula: C26H31NO5
- Exact mass: 437.2202
- Mol weight: 437.53

The compound described above: Decaline
KEGG compound C10589
Also called: Decalin

[Cross-references]
- CAS: 14727-56-1
- PubChem: 12772
- ChEBI: 4345
- KNApSAcK: C00002334
